Nrf2 as a Chemopreventive Target in Colorectal Cancer
Nrf2 as a Chemopreventive Target in Colorectal Cancer. Constance Lay Lay Saw, et al. Expert Opin Ther Targets. ;15(3):281-295. PMC3465718, F5

(A) Summary of the regulation of phase II and anti-oxidative genes via the Keap 1-Nrf2-ARE pathway. In the cytoplasm, under basal level, newly synthesized Nrf2 is constitutively bound to Keap 1 forming a dimmer. Nrf2-Keap 1 which is then directed to go through ubiquitination (ubiquitin, Ub) and converted to Nrf2-Ub is degraded by proteasomal degradation (blue arrows). Oxidants such as ROS, RNS and dietary chemopreventive compounds react with redox reactive cysteines in Keap 1 (SH groups), disrupting the interaction between Nrf2 and Keap 1, hence allowing the transcriptional factor Nrf2 to translocate to the nucleus. In the nucleus, Nrf2 dimerizes with small MAF (sMAF)-family proteins and bind to antioxidant response element (ARE), which is located in the promoter of the phase II and anti-oxidative genes, resulting in increased transcriptional activity (red arrows). Numerous reports have found that chemopreventive agents also interact with other kinase signaling pathways, please see the text for more detailed discussion. (B) A simplified putative model for crosstalk between Nrf2 and NfkB in inflammation and carcinogenesis. Stimulus from ROS, RNS and / chemopreventive compounds could directly interact with members of MAPKs family, as well as interacting with Nrf2 and NfkB pathways concurrently, such multiple interactions allow chemopreventive compounds to exert their beneficial cancer preventive and therapeutic properties.

Automatic matches of the figure's words to Homo sapiens gene names (unchecked): FAM20C, KEAP1, GABPA, NFE2L2, HMOX1, SLCO6A1, GSTK1, GSTA1, GSTA2, GSTA3, GSTA4, GSTA5, GSTM1, GSTM2, GSTM3, GSTM4, GSTM5, GSTO1, GSTO2, GSTP1, GSTT1, GSTT2, GSTZ1, GSTT2B
